Relations of Homo sapiens ZSWIM9 in Comparative Toxicogenomics Database, through Pathway Commons
Pathway Commons computed the links between genes from records about chemicals. Many just mean that two genes share a chemical or a treatment in the cited papers.

ZSWIM9 has its expression controlled by INS [PMID 28628672].
ZSWIM9 is affected by 3-isobutyl-1-methyl-7H-xanthine [PMID 28628672]; 4,4'-sulfonyldiphenol [PMID 28628672]; aristolochic acid A [PMID 33212167]; copper(II) sulfate [PMID 19549813]; dexamethasone [PMID 28628672]; hydrogen peroxide [PMID 20044591]; indometacin [PMID 28628672]; valproic acid [PMID 29154799].